Calcimycin
Bos taurus, Comparative Toxicogenomics Database, MeSH D000001

Calcimycin results in increased activity of protein:
- NOS3 (PMID 11796706)

Calcimycin results in increased expression of mRNA:
- PENK (PMID 2435729)

Calcimycin results in decreased expression of mRNA:
- PTH (PMID 18096993)

Effects on cell and tissue processes:
- Aflatoxin B1 inhibits the reaction [Calcimycin results in increased acrosome reaction], in Epididymis, Spermatozoa (PMID 29113834)
- Calcimycin results in increased acrosome reaction, in Epididymis, Spermatozoa (PMID 29113834)
- Calcimycin results in increased acrosome reaction, in Spermatozoa (PMID 29113834)
